RHEA:83615: (1S,3S,6S,7S,8S,9S)-6-[(4-methoxyphenyl)methyl]-3-(methylamino)-5-azatricyclo[6.3.1.0(1,5)]dodecane-7,9-diol + ATP = (-)-FR901483 + ADP + 2 H(+)

Left side:
- (1S,3S,6S,7S,8S,9S)-6-[(4-methoxyphenyl)methyl]-3-(methylamino)-5-azatricyclo[6.3.1.0(1,5)]dodecane-7,9-diol [(1S,3S,6S,7S,8S,9S)-6-[(4-methoxyphenyl)methyl]-3-(methylamino)-5-azatricyclo[6.3.1.01,5]dodecane-7,9-diol(1+)]: CHEBI:233182; formula C20H31N2O3, charge 1; SMILES C[NH2+][C@@H]1CN2[C@@H](Cc3ccc(OC)cc3)[C@@H](O)[C@H]3C[C@@]2(CC[C@@H]3O)C1
- ATP [ATP(4−)]: CHEBI:30616; formula C10H12N5O13P3, charge -4; SMILES Nc1ncnc2c1ncn2[C@@H]1O[C@H](COP(=O)([O-])OP(=O)([O-])OP(=O)([O-])[O-])[C@@H](O)[C@H]1O
Right side:
- (-)-FR901483 [(−)-FR901483(2−)]: CHEBI:233173; formula C20H29N2O6P, charge -2; SMILES CN[C@@H]1CN2[C@@H](Cc3ccc(OC)cc3)[C@@H](O)[C@H]3C[C@@]2(CC[C@@H]3OP(=O)([O-])[O-])C1
- ADP [ADP(3−)]: CHEBI:456216; formula C10H12N5O10P2, charge -3; SMILES Nc1ncnc2c1ncn2[C@@H]1O[C@H](COP(=O)([O-])OP(=O)([O-])[O-])[C@@H](O)[C@H]1O
- 2 x H(+) [hydron]: CHEBI:15378; formula H, charge 1; SMILES [H+]
Reaction SMILES (left to right): [H][C@]12C[C@@]3(CC[C@@H]1O)C[C@H]([NH2+]C)CN3[C@@H](CC1=CC=C(OC)C=C1)[C@H]2O.NC1=NC=NC2=C1N=CN2[C@@H]1O[C@H](COP(=O)([O-])OP(=O)([O-])OP(=O)([O-])[O-])[C@@H](O)[C@H]1O>>[H][C@]12C[C@@]3(CC[C@@H]1OP(=O)([O-])[O-])C[C@H](NC)CN3[C@@H](CC1=CC=C(OC)C=C1)[C@H]2O.NC1=NC=NC2=C1N=CN2[C@@H]1O[C@H](COP(=O)([O-])OP(=O)([O-])[O-])[C@@H](O)[C@H]1O.[H+].[H+]
Status: approved, chemically balanced.

Enzymes curated in Swiss-Prot (1 proteins, 1 organisms):
- Cladobotryum sp: FrzJ, Phosphotransferase FrzJ (A0A7T8F1J6; physiological direction left-to-right; experimental; PMID:33372776)

Literature: PMID:33372776
